# Transferred to 1.17.1.4
EC 1.1.1.204
Class: Oxidoreductases > Acting on the CH-OH group of donors > With NAD+ or NADP+ as acceptor

Comment
  Transferred entry: xanthine dehydrogenase. Now EC 1.17.1.4, xanthine dehydrogenase. The enzyme was incorrectly classified as acting on a CH-OH group

History
  EC 1.1.1.204 created 1972 as EC 1.2.1.37, transferred 1984 to EC 1.1.1.204, modified 1989, deleted 2004
